Pathway figure: miRNA modulators of the mTOR signaling pathway in Adrenocortical Carcinoma
Paper: Key MicroRNA’s and Their Targetome in Adrenocortical Cancer. Marthe Chehade, et al. Cancers (Basel). 2020 Aug;12(8):2198. PMC7465134, F2
Possible Homo sapiens genes, matched automatically to the figure's text: LRP6, LRP5, MTOR, TNF, EIF4E, EGFR, MIR99A
